P2RX1: pathway-derived functional interactions
Reactome functional interaction network. Organism: Homo sapiens.

P2RX1 is acted on by [expression control] TP53.